Left side:
- 1,2-dioctadecanoyl-sn-glycero-3-phosphate [1,2-dioctadecanoyl-sn-glycerol-3-phosphate(2−)]: CHEBI:82921; formula C39H75O8P, charge -2; SMILES CCCCCCCCCCCCCCCCCC(=O)OC[C@H](COP(=O)([O-])[O-])OC(=O)CCCCCCCCCCCCCCCCC
- H2O [water]: CHEBI:15377; formula H2O, charge 0; SMILES O
Right side:
- 1,2-dioctadecanoyl-sn-glycerol: CHEBI:41847; formula C39H76O5, charge 0; SMILES CCCCCCCCCCCCCCCCCC(=O)OC[C@H](CO)OC(=O)CCCCCCCCCCCCCCCCC
- phosphate [hydrogenphosphate]: CHEBI:43474; formula HO4P, charge -2; SMILES O=P([O-])([O-])O
Reaction SMILES (left to right): CCCCCCCCCCCCCCCCCC(=O)OC[C@H](COP(=O)([O-])[O-])OC(=O)CCCCCCCCCCCCCCCCC.[H]O[H]>>CCCCCCCCCCCCCCCCCC(=O)OC[C@H](CO)OC(=O)CCCCCCCCCCCCCCCCC.O=P([O-])([O-])O
Status: approved, chemically balanced.

Enzymes curated in Swiss-Prot (2 proteins, 2 organisms):
- Homo sapiens (Human): LPIN1, Phosphatidate phosphatase LPIN1 (Q14693; physiological direction left-to-right; experimental; PMID:20231281)
- Mus musculus (Mouse): Lpin1, Phosphatidate phosphatase LPIN1 (Q91ZP3; physiological direction left-to-right; by similarity)

Literature: PMID:20231281

These participants make up RHEA:33335: 1,2-dioctadecanoyl-sn-glycero-3-phosphate + H2O = 1,2-dioctadecanoyl-sn-glycerol + phosphate
